Ortholog: phosphoglycerol transferase
KEGG ortholog K01002
Symbol: mdoB
EC: 2.7.8.20

## Genes in model organisms
* Escherichia coli K-12 MG1655: opgB
